Relations of Homo sapiens KMT2D in Comparative Toxicogenomics Database, through Pathway Commons
Pathway Commons computed the links between genes from records about chemicals. Many just mean that two genes share a chemical or a treatment in the cited papers.

KMT2D changes the state of CREBBP [PMID 25088689]; EP300 [PMID 25088689]; EZH2 [PMID 25088689].
KMT2D controls expression of EZH2 [PMID 25088689].
KMT2D has its expression controlled by NOG [PMID 27188386].
KMT2D has its state changed by ADIPOQ [PMID 19081562, 25088689, 32088792]; AKR1C3 [PMID 19010312, 20036328, 25088689, 32088792]; AQP7 [PMID 11972053, 32406909]; AQP9 [PMID 11972053, 19341753, 32406909]; AS3MT [PMID 28537708, 32406909]; BMP15 [PMID 22366471, 25088689, 32088792]; BMP2 [PMID 23313114, 25088689, 32088792]; CGA [PMID 19501113, 20378682, 22451503, 25088689, 32088792]; CGB3 [PMID 8263139, 18191855, 19368227, 20130263, 22429990, 22461451 and 3 more]; CGB5 [PMID 8263139, 18191855, 19368227, 20130263, 22429990, 22461451 and 3 more]; CGB8 [PMID 8263139, 18191855, 19368227, 20130263, 22429990, 22461451 and 3 more]; COMT [PMID 15288375, 25088689, 32088792]; CTSL [PMID 23968587, 32406909]; CXCL8 [PMID 25435355, 28238931]; CYP19A1 [PMID 9435150, 16024248, 16030167, 16054388, 16569475, 21259292 and 5 more]; CYP1A1 [PMID 25088689, 31374317, 32088792]; CYP2C19 [PMID 9714305, 25088689, 32088792]; ESR1 [PMID 16061840, 25088689, 32088792]; ESRRA [PMID 20351196, 25088689, 32088792]; FGF8 [PMID 25088689, 32088792]; FGF9 [PMID 22798350, 25088689, 32088792]; FSHB [PMID 8263139, 17028438, 18535249, 19081562, 19501113, 22067323 and 13 more]; GDF9 [PMID 22366471, 25088689, 32088792]; GSTO1 [PMID 16930657, 32406909]; HSD17B1 [PMID 16054388, 18855374, 25088689, 32088792].
KMT2D has its state changed by HSD17B12 [PMID 16166196, 17280614, 17641292, 25088689, 32088792]; HSD17B2 [PMID 16054388, 25088689, 32088792]; HSD17B4 [PMID 16054388, 25088689, 32088792]; HSD17B7 [PMID 16054388, 25088689, 32088792]; HSPA1A [PMID 25435355, 31730894]; IGF1 [PMID 17656051, 19081562, 21239528, 21315524, 22798350, 23152920 and 3 more]; IGF2 [PMID 24055520, 25088689, 32088792]; LHB [PMID 8263139, 19394185, 23433069, 25088689, 32088792]; NAMPT [PMID 23315983, 25088689, 32088792]; PNP [PMID 12928150, 19248796, 32406909]; PRL [PMID 2943108, 12650681, 25088689, 32088792]; SLCO1B1 [PMID 16479312, 32406909]; SULT1E1 [PMID 25088689, 32088792]; TGFB1 [PMID 18635743, 25088689, 32088792]; TNF [PMID 16030167, 25088689, 32088792].
KMT2D is affected by 17beta-estradiol [PMID 23019147, 25088689, 31614463, 32088792]; 2-palmitoylglycerol [PMID 37199045]; 4,4'-sulfonyldiphenol [PMID 31601247]; Butylparaben [PMID 17121429]; FR900359 [PMID 37730182]; Lactic Acid [PMID 30851411]; aflatoxin B1 [PMID 27153756]; aristolochic acid A [PMID 33212167]; arsenite(3-) [PMID 32406909]; avobenzone [PMID 31016361]; benzo[a]pyrene [PMID 25435355, 27901495]; benzo[a]pyrene diol epoxide I [PMID 19150397, 20018196]; bisphenol A [PMID 25088689, 31601247]; butanal [PMID 26079696]; caffeine [PMID 35688186]; coumarin [PMID 35688186]; coumestrol [PMID 19167446]; dicrotophos [PMID 28302478]; diethylstilbestrol [PMID 25088689]; dorsomorphin [PMID 27188386]; methylmercury chloride [PMID 26272509, 27188386]; methylparaben [PMID 17121429]; mifepristone [PMID 17584828]; ozone [PMID 35430440]; paracetamol [PMID 21420995].
KMT2D is affected by quercetin [PMID 35688186]; ribonucleotide; tert-butyl hydroperoxide [PMID 27509014]; valproic acid [PMID 28001369, 29427782]; xylitol [PMID 32275922].
KMT2D is in a complex with ESR1; EZH2; G3BP1.